Pyridoxine 5'-phosphate biosynthesis in Oleidesulfovibrio alaskensis (strain ATCC BAA-1058 / DSM 17464 / G20) (Desulfovibrio alaskensis)

Class: Cofactor biosynthesis

Sub-pathway: pyridoxine 5'-phosphate from D-erythrose 4-phosphate
Step 5 of 5: Pyridoxine 5'-phosphate synthase, gene pdxJ (Dde_2043), UniProt Q30ZQ6, EC 2.6.99.2
  3-amino-2-oxopropyl phosphate + 1-deoxy-D-xylulose 5-phosphate = pyridoxine 5'-phosphate + phosphate + 2 H2O + H(+) [RHEA:15265]
  Location: Cytoplasm
  Evidence for the pathway: by sequence model
